Transcription factor: GFI1B (growth factor independent 1B transcriptional repressor)
Organism: Homo sapiens
Source: HTRIdb
Content: experimentally verified transcription factor binding to human genes, grouped by technique and paper

Chromatin Immunoprecipitation, PMID 19522008 (2):
GFI1B MYC
